Caption: Nicotinamide adenine dinucleotide (NAD+) biosynthesis pathways in mammals. Three pathways for NAD+synthesis in mammalian cells: NAD+ salvage pathway (blue), Preiss–Handler pathway (red), and de novo pathway (green). NaAD, nicotinic acid adenine dinucleotide; NAM, nicotinamide; NAMPT, nicotinamide phosphoribosyltransferase; NMN, nicotinamide mononucleotide; NMNAT, nicotinamide/nicotinic acid mononucleotide adenylyltransferase, NR, nicotinamide riboside; NRK, nicotinamide riboside kinase; PRPP, 5-phosphoribosyl 1-pyrophosphate; PPi, pyrophosphate.
Paper: Nicotinamide Phosphoribosyltransferase as a Key Molecule of the Aging/Senescence Process. Fiqri D. Khaidizar, et al. Int J Mol Sci. 2021 Apr;22(7):3709. PMC8037941, F1
Pathway figure: Nicotinamide adenine dinucleotide (NAD+) biosynthesis pathways in mammals
